MetaCyc pathway: 4,5-dichlorocatechol degradation

11 reactions in ModelSEED biochemistry, ordered through shared intermediates.

1. rxn25910 | RXN-9884.c | O2 + 3,4-dichlorocatechol => 2 H+ + 2,3-dichloro-cis,cis-muconate
2. rxn25912 | RXN-9886.c | 2,3-dichloro-cis,cis-muconate <=> Cl- + 5-chloro-4-carboxymethylene-but-2-en-4-olide
3. rxn25913 | RXN-9887.c | H2O + 5-chloro-4-carboxymethylene-but-2-en-4-olide => H+ + 5-chloromaleylacetate
4. rxn25911 | RXN-9885.c | NADH + 5-chloromaleylacetate <=> NAD + Cl- + Maleylacetate
5. rxn02141 | 3-oxoadipate:NAD+ oxidoreductase | NADH + H+ + Maleylacetate => NAD + 3-Oxoadipate | EC 1.3.1.32; dG'0 -15.5 +/- 0.4 kcal/mol (eQuilibrator)
6. rxn20159 | maleylacetate reductase | 3-Oxoadipate + NAD-P-OR-NOP <=> H+ + Maleylacetate + NADH-P-OR-NOP | EC 1.3.1.32
7. rxn02142 | 3-oxoadipate:NADP+ oxidoreductase | NADPH + H+ + Maleylacetate => NADP + 3-Oxoadipate | EC 1.3.1.32; dG'0 -15.5 +/- 0.4 kcal/mol (eQuilibrator)
8. rxn41454 | unnamed reaction | 2-chloro-2-(2-chloro-5-oxofuran-2-yl)acetate => H+ + 2,3-dichloro-cis,cis-muconate
9. rxn43289 | unnamed reaction | NAD-P-OR-NOP + 5-chloro-3-oxoadipate <=> H+ + 5-chloromaleylacetate + NADH-P-OR-NOP
10. rxn44247 | unnamed reaction | 5-chloro-3-oxoadipate <=> H+ + Cl- + Maleylacetate
11. rxn48533 | unnamed reaction | 2-chloro-2-(2-chloro-5-oxofuran-2-yl)acetate <=> H+ + Cl- + 5-chloro-4-carboxymethylene-but-2-en-4-olide

Classes: Chlorocatechol Degradation; Chloroaromatic Compound Degradation; Chlorinated Compound Degradation; Aromatic Compound Degradation; Degradation/Utilization/Assimilation